L-arginine degradation via ADI pathway in Mycobacterium marinum (strain ATCC BAA-535 / M)

Class: Amino-acid degradation

Sub-pathway: carbamoyl phosphate from L-arginine
Step 1 of 2: Arginine deiminase, gene arcA (MMAR_4492), UniProt B2HDL4, EC 3.5.3.6
  L-arginine + H2O = L-citrulline + NH4(+) [RHEA:19597]
  Location: Cytoplasm
  Evidence for the pathway: by sequence model
